Left side:
- 5-hydroxypentan-2-amine [5-hydroxypentan-2-aminium]: CHEBI:195473; formula C5H14NO, charge 1; SMILES CC([NH3+])CCCO
- NAD(+) [NAD(1−)]: CHEBI:57540; formula C21H26N7O14P2, charge -1; SMILES NC(=O)c1ccc[n+]([C@@H]2O[C@H](COP(=O)([O-])OP(=O)([O-])OC[C@H]3O[C@@H](n4cnc5c(N)ncnc54)[C@H](O)[C@@H]3O)[C@@H](O)[C@H]2O)c1
- H2O [water]: CHEBI:15377; formula H2O, charge 0; SMILES O
Right side:
- 5-hydroxypentan-2-one: CHEBI:195472; formula C5H10O2, charge 0; SMILES CC(=O)CCCO
- NH4(+) [ammonium]: CHEBI:28938; formula H4N, charge 1; SMILES [NH4+]
- NADH [NADH(2−)]: CHEBI:57945; formula C21H27N7O14P2, charge -2; SMILES NC(=O)C1=CN([C@@H]2O[C@H](COP(=O)([O-])OP(=O)([O-])OC[C@H]3O[C@@H](n4cnc5c(N)ncnc54)[C@H](O)[C@@H]3O)[C@@H](O)[C@H]2O)C=CC1
- H(+) [hydron]: CHEBI:15378; formula H, charge 1; SMILES [H+]
Reaction SMILES (left to right): CC([NH3+])CCCO.NC(=O)C1=CC=C[N+]([C@@H]2O[C@H](COP(=O)([O-])OP(=O)([O-])OC[C@H]3O[C@@H](N4C=NC5=C4N=CN=C5N)[C@H](O)[C@@H]3O)[C@@H](O)[C@H]2O)=C1.[H]O[H]>>CC(=O)CCCO.[H][N+]([H])([H])[H].NC(=O)C1=CN([C@@H]2O[C@H](COP(=O)([O-])OP(=O)([O-])OC[C@H]3O[C@@H](N4C=NC5=C4N=CN=C5N)[C@H](O)[C@@H]3O)[C@@H](O)[C@H]2O)C=CC1.[H+]
Status: approved, chemically balanced.

Enzymes curated in Swiss-Prot (1 proteins, 1 organisms):
- Streptomyces virginiae (Streptomyces cinnamonensis): ADK75_29445, Amine dehydrogenase (A0A0L8M630; experimental)

These participants make up RHEA:76887: 5-hydroxypentan-2-amine + NAD(+) + H2O = 5-hydroxypentan-2-one + NH4(+) + NADH + H(+)
Comment: Published in: Itoh, N., Yachi, C. and Kudome, T. Determining a novel NAD+-dependent amine dehydrogenase with a broad substrate range from Streptomyces virginiae IFO 12827: purification and characterization. Journal of Molecular Catalysis B: Enzymatic 10 (2000) 281–290. DOI:10.1016/S1381-1177(00)00111-9
